conserved hypothetical protein (PA4928); also called ygiR; ygiQ

Organism: Pseudomonas aeruginosa PAO1
Location: Cytoplasmic
Specific function: iron-sulfur cluster binding, 4 iron, 4 sulfur cluster binding, catalytic activity